Pathway: (R)-pantothenate biosynthesis
Organism: Afipia carboxidovorans (strain ATCC 49405 / DSM 1227 / KCTC 32145 / OM5) (Oligotropha carboxidovorans)

Class: Cofactor biosynthesis

Sub-pathway: (R)-pantoate from 3-methyl-2-oxobutanoate
Step 1 of 2: 3-methyl-2-oxobutanoate hydroxymethyltransferase, gene panB (OCAR_6388), UniProt B6JGY0, EC 2.1.2.11
  (6R)-5,10-methylene-5,6,7,8-tetrahydrofolate + 3-methyl-2-oxobutanoate + H2O = 2-dehydropantoate + (6S)-5,6,7,8-tetrahydrofolate [RHEA:11824]
  Cofactors: Mg(2+)
  Location: Cytoplasm
  Function: Catalyzes the reversible reaction in which hydroxymethyl group from 5,10-methylenetetrahydrofolate is transferred onto alpha-ketoisovalerate to form ketopantoate.
  Evidence for the pathway: by sequence model
